Reaction catalysed:
- IMP + L-aspartate + GTP = N(6)-(1,2-dicarboxyethyl)-AMP + GDP + phosphate + 2 H(+)
Rhea reactions: IMP + L-aspartate + GTP = N(6)-(1,2-dicarboxyethyl)-AMP + GDP + phosphate + 2 H(+) (RHEA:15753)
Cofactors recorded on its proteins: Mg(2+) (828)
Pathways recorded on its proteins:
- Purine metabolism; AMP biosynthesis via de novo pathway; AMP from IMP (828)

- Maricaulis maris (strain MCS10) (Caulobacter maris): purA (Q0AS86)
- Maridesulfovibrio salexigens (strain ATCC 14822 / DSM 2638 / NCIMB 8403 / VKM B-1763) (Desulfovibrio salexigens): purA (C6BRT2)
- Marinobacter nauticus (strain ATCC 700491 / DSM 11845 / VT8) (Marinobacter aquaeolei): purA (A1U4C0)
- Marinomonas sp. (strain MWYL1): purA (A6VYL0)
- Mesoplasma florum (strain ATCC 33453 / NBRC 100688 / NCTC 11704 / L1) (Acholeplasma florum): purA (Q6F243)
- Mesorhizobium japonicum (strain LMG 29417 / CECT 9101 / MAFF 303099) (Mesorhizobium loti (strain MAFF 303099)): purA (Q98F97)
- Methanobrevibacter smithii (strain ATCC 35061 / DSM 861 / OCM 144 / PS): purA (A5UN95)
- Methanocaldococcus jannaschii (strain ATCC 43067 / DSM 2661 / JAL-1 / JCM 10045 / NBRC 100440) (Methanococcus jannaschii): purA (Q57981)
- Methanococcoides burtonii (strain DSM 6242 / NBRC 107633 / OCM 468 / ACE-M): purA (Q12ZI9)
- Methanococcus aeolicus (strain ATCC BAA-1280 / DSM 17508 / OCM 812 / Nankai-3): purA (A6UT04)
- Methanococcus maripaludis (strain C5 / ATCC BAA-1333): purA (A4FW92)
- Methanococcus maripaludis (strain C6 / ATCC BAA-1332): purA (A9A9N1)
- Methanococcus maripaludis (strain C7 / ATCC BAA-1331): purA (A6VH18)
- Methanococcus maripaludis (strain DSM 14266 / JCM 13030 / NBRC 101832 / S2 / LL): purA (Q6LXC0)
- Methanococcus vannielii (strain ATCC 35089 / DSM 1224 / JCM 13029 / OCM 148 / SB): purA (A6UQ77)
- Methanosarcina acetivorans (strain ATCC 35395 / DSM 2834 / JCM 12185 / C2A): purA1 (Q8TPJ2), purA2 (Q8TIM8)
- Methanosarcina barkeri (strain Fusaro / DSM 804): purA (Q46FF6)
- Methanosarcina mazei (strain ATCC BAA-159 / DSM 3647 / Goe1 / Go1 / JCM 11833 / OCM 88) (Methanosarcina frisia): purA (Q8PYQ9)
- Methanosphaera stadtmanae (strain ATCC 43021 / DSM 3091 / JCM 11832 / MCB-3): purA (Q2NFM9)
- Methanothermobacter thermautotrophicus (strain ATCC 29096 / DSM 1053 / JCM 10044 / NBRC 100330 / Delta H) (Methanobacterium thermoautotrophicum): purA (O26712)
- Methanothrix thermoacetophila (strain DSM 6194 / JCM 14653 / NBRC 101360 / PT) (Methanosaeta thermophila): purA (A0B8Q8)
- Methylibium petroleiphilum (strain ATCC BAA-1232 / LMG 22953 / PM1): purA (A2SHA4)
- Methylobacillus flagellatus (strain ATCC 51484 / DSM 6875 / VKM B-1610 / KT): purA (Q1H0Y6)
- Methylobacterium nodulans (strain LMG 21967 / CNCM I-2342 / ORS 2060): purA (B8IPM5)
- Methylobacterium radiotolerans (strain ATCC 27329 / DSM 1819 / JCM 2831 / NBRC 15690 / NCIMB 10815 / 0-1): purA (B1M1K0)
- Methylobacterium sp. (strain 4-46): purA (B0UJ78)
- Methylocella silvestris (strain DSM 15510 / CIP 108128 / LMG 27833 / NCIMB 13906 / BL2): purA (B8EK29)
- Methylococcus capsulatus (strain ATCC 33009 / NCIMB 11132 / Bath): purA (Q606N8)
- Methylorubrum extorquens (strain CM4 / NCIMB 13688) (Methylobacterium extorquens): purA (B7L289)
- Methylorubrum populi (strain ATCC BAA-705 / NCIMB 13946 / BJ001) (Methylobacterium populi): purA (B1Z962)
- Meyerozyma guilliermondii (strain ATCC 6260 / CBS 566 / DSM 6381 / JCM 1539 / NBRC 10279 / NRRL Y-324) (Yeast) (Candida guilliermondii): PGUG_03145 (A5DIP4)
- Micrococcus luteus (strain ATCC 4698 / DSM 20030 / JCM 1464 / CCM 169 / CCUG 5858 / IAM 1056 / NBRC 3333 / NCIMB 9278 / NCTC 2665 / VKM Ac-2230) (Micrococcus lysodeikticus): purA (C5C8H9)
- Microcystis aeruginosa (strain NIES-843 / IAM M-2473): purA (B0JXF6)
- Monosiga brevicollis (Choanoflagellate): 20027 (A9UTP3)
- Moorella thermoacetica (strain ATCC 39073 / JCM 9320): purA (Q2RG43)
- Mus musculus (Mouse): Adss1 (P28650), Adss2 (P46664)
- Mycobacterium avium (strain 104): purA (A0QLW6)
- Mycobacterium bovis (strain ATCC BAA-935 / AF2122/97): purA (P65881)
- Mycobacterium bovis (strain BCG / Pasteur 1173P2): purA (A1KFH8)
- Mycobacterium bovis (strain BCG / Tokyo 172 / ATCC 35737 / TMC 1019): purA (C1AK32)
- Mycobacterium leprae (strain Br4923): purA (B8ZU80)
- Mycobacterium leprae (strain TN): purA (O69595)
- Mycobacterium marinum (strain ATCC BAA-535 / M): purA (B2HPW4)
- Mycobacterium sp. (strain JLS): purA (A3PTT9)
- Mycobacterium sp. (strain KMS): purA (A1UA84)
- Mycobacterium sp. (strain MCS): purA (Q1BEP8)
- Mycobacterium tuberculosis (strain ATCC 25177 / H37Ra): purA (A5TZ84)
- Mycobacterium tuberculosis (strain ATCC 25618 / H37Rv): purA (P9WHN3)
- Mycobacterium tuberculosis (strain CDC 1551 / Oshkosh): purA (P9WHN2)
- Mycobacterium ulcerans (strain Agy99): purA (A0PS01)
- Mycobacteroides abscessus (strain ATCC 19977 / DSM 44196 / CCUG 20993 / CIP 104536 / JCM 13569 / NCTC 13031 / TMC 1543 / L948) (Mycobacterium abscessus): purA (B1MIV1)
- Mycolicibacterium gilvum (strain PYR-GCK) (Mycobacterium gilvum (strain PYR-GCK)): purA (A4T142)
- Mycolicibacterium paratuberculosis (strain ATCC BAA-968 / K-10) (Mycobacterium paratuberculosis): purA (Q73T50)
- Mycolicibacterium smegmatis (strain ATCC 700084 / mc(2)155) (Mycobacterium smegmatis): purA (A0QQH7)
- Mycolicibacterium vanbaalenii (strain DSM 7251 / JCM 13017 / BCRC 16820 / KCTC 9966 / NRRL B-24157 / PYR-1) (Mycobacterium vanbaalenii): purA (A1T2W5)
- Mycoplasma capricolum subsp. capricolum (strain California kid / ATCC 27343 / NCTC 10154): purA (Q2SR96)
- Mycoplasma mycoides subsp. mycoides SC (strain CCUG 32753 / NCTC 10114 / PG1): purA (Q6MSC7)
- Mycosarcoma maydis (Corn smut fungus) (Ustilago maydis): UMAG_03851 (Q4P7R2)
- Myxococcus xanthus (strain DK1622): purA (Q1D936)
- Natranaerobius thermophilus (strain ATCC BAA-1301 / DSM 18059 / JW/NM-WN-LF): purA (B2A449)
- Natronomonas pharaonis (strain ATCC 35678 / DSM 2160 / CIP 103997 / JCM 8858 / NBRC 14720 / NCIMB 2260 / Gabara) (Halobacterium pharaonis): purA (Q3ISN0)
- Nautilia profundicola (strain ATCC BAA-1463 / DSM 18972 / AmH): purA (B9L6S4)
- Neisseria gonorrhoeae (strain ATCC 700825 / FA 1090): purA (Q5F9J5)
- Neisseria gonorrhoeae (strain NCCP11945): purA (B4RK98)
- Neisseria meningitidis serogroup A / serotype 4A (strain DSM 15465 / Z2491): purA (Q9JV25)
- Neisseria meningitidis serogroup B (strain ATCC BAA-335 / MC58): purA (Q9K012)
- Neisseria meningitidis serogroup C (strain 053442): purA (A9M3P7)
- Neisseria meningitidis serogroup C / serotype 2a (strain ATCC 700532 / DSM 15464 / FAM18): purA (A1KT71)
- Neurospora crassa (strain ATCC 24698 / 74-OR23-1A / CBS 708.71 / DSM 1257 / FGSC 987): NCU09789 (Q7S604)
- Nicotiana tabacum (Common tobacco): PURA (Q6T7E8)
- Nitratidesulfovibrio vulgaris (strain ATCC 29579 / DSM 644 / CCUG 34227 / NCIMB 8303 / VKM B-1760 / Hildenborough) (Desulfovibrio vulgaris): purA (Q725K9)
- Nitratidesulfovibrio vulgaris (strain DP4) (Desulfovibrio vulgaris): purA (A1V9U1)
- Nitratidesulfovibrio vulgaris (strain DSM 19637 / Miyazaki F) (Desulfovibrio vulgaris): purA (B8DQ18)
- Nitratiruptor sp. (strain SB155-2): purA (A6Q5H2)
- Nitrobacter hamburgensis (strain DSM 10229 / NCIMB 13809 / X14): purA (Q1QP77)
- Nitrobacter winogradskyi (strain ATCC 25391 / DSM 10237 / CIP 104748 / NCIMB 11846 / Nb-255): purA (Q3SNC6)
- Nitrosococcus oceani (strain ATCC 19707 / BCRC 17464 / JCM 30415 / NCIMB 11848 / C-107): purA (Q3J808)
- Nitrosomonas europaea (strain ATCC 19718 / CIP 103999 / KCTC 2705 / NBRC 14298): purA (Q82V29)
- Nitrosomonas eutropha (strain DSM 101675 / C91 / Nm57): purA (Q0AHF5)
- Nitrosospira multiformis (strain ATCC 25196 / NCIMB 11849 / C 71): purA (Q2YBX2)
- Nocardia farcinica (strain IFM 10152): purA (Q5YNL6)
- Nocardioides sp. (strain ATCC BAA-499 / JS614): purA (A1SPV6)
- Nostoc punctiforme (strain ATCC 29133 / PCC 73102): purA (B2J8B7)
- Nostoc sp. (strain PCC 7120 / SAG 25.82 / UTEX 2576): purA (Q8YMZ0)
- Novosphingobium aromaticivorans (strain ATCC 700278 / DSM 12444 / CCUG 56034 / CIP 105152 / NBRC 16084 / F199): purA (Q2G4V4)
- Oceanobacillus iheyensis (strain DSM 14371 / CIP 107618 / JCM 11309 / KCTC 3954 / HTE831): purA (Q8EKX9)
- Oenococcus oeni (strain ATCC BAA-331 / PSU-1): purA (Q04EU8)
- Oleidesulfovibrio alaskensis (strain ATCC BAA-1058 / DSM 17464 / G20) (Desulfovibrio alaskensis): purA (Q317B9)
- Oryza sativa subsp. indica (Rice): PURA (A2XD35)
- Oryza sativa subsp. japonica (Rice): PURA1 (Q10R17), PURA2 (Q851S8)
- Ostreococcus lucimarinus (strain CCE9901): PURA (A4RYD2)
- Ostreococcus tauri (Marine green alga): PURA (Q017T9)
- Paenarthrobacter aurescens (strain TC1): purA (A1R2A8)
- Parabacteroides distasonis (strain ATCC 8503 / DSM 20701 / CIP 104284 / JCM 5825 / NCTC 11152): purA (A6LIF5)
- Paraburkholderia phymatum (strain DSM 17167 / CIP 108236 / LMG 21445 / STM815) (Burkholderia phymatum): purA (B2JIU0)
- Paraburkholderia phytofirmans (strain DSM 17436 / LMG 22146 / PsJN) (Burkholderia phytofirmans): purA (B2SXR9)
- Paraburkholderia xenovorans (strain LB400): purA (Q13X40)
- Paracidovorax citrulli (strain AAC00-1) (Acidovorax citrulli): purA (A1TM37)
- Paracoccidioides brasiliensis (strain Pb03): PABG_02407 (C0S3Z3)
- Paracoccidioides brasiliensis (strain Pb18): PADG_00832 (C1FYF6)
- Paracoccidioides lutzii (strain ATCC MYA-826 / Pb01) (Paracoccidioides brasiliensis): PAAG_02170 (C1GUH5)
- Paracoccus denitrificans (strain Pd 1222): purA (A1AZM1)
- Parafrankia sp. (strain EAN1pec): purA (A8LDR3)
- Paramagnetospirillum magneticum (strain ATCC 700264 / AMB-1) (Magnetospirillum magneticum): purA (Q2W2D1)
- Paramecium tetraurelia: GSPATT00004603001 (A0BD92)
- Parastagonospora nodorum (strain SN15 / ATCC MYA-4574 / FGSC 10173) (Glume blotch fungus) (Phaeosphaeria nodorum): SNOG_15719 (Q0TXG3)
- Parasynechococcus marenigrum (strain WH8102): purA (Q7U5D4)
- Parvibaculum lavamentivorans (strain DS-1 / DSM 13023 / NCIMB 13966): purA (A7HV25)
- Pasteurella multocida (strain Pm70): purA (P57889)
- Paulinella chromatophora (Freshwater filose amoeba): PCC_0881 (B1X5S1)
- Pectobacterium atrosepticum (strain SCRI 1043 / ATCC BAA-672) (Erwinia carotovora subsp. atroseptica): purA (Q6D072)
- Pectobacterium carotovorum subsp. carotovorum (strain PC1): purA (C6DFJ2)
- Pediococcus pentosaceus (strain ATCC 25745 / CCUG 21536 / LMG 10740 / 183-1w): purA (Q03ET4)
- Pelagibacter ubique (strain HTCC1062): purA (Q4FN13)
- Pelobacter propionicus (strain DSM 2379 / NBRC 103807 / OttBd1): purA (A1ALC9)
- Pelodictyon phaeoclathratiforme (strain DSM 5477 / BU-1): purA (B4SC75)
- Pelotomaculum thermopropionicum (strain DSM 13744 / JCM 10971 / SI): purA (A5CY74)
- Penicillium rubens (strain ATCC 28089 / DSM 1075 / NRRL 1951 / Wisconsin 54-1255) (Penicillium chrysogenum): Pc06g01770 (B6GWE7)
- Petrotoga mobilis (strain DSM 10674 / SJ95): purA (A9BHV4)
- Phaeodactylum tricornutum (strain CCAP 1055/1): PHATRDRAFT_26256 (B7FUM7)
- Phenylobacterium zucineum (strain HLK1): purA (B4RDX2)
- Phocaeicola vulgatus (strain ATCC 8482 / DSM 1447 / JCM 5826 / CCUG 4940 / NBRC 14291 / NCTC 11154) (Bacteroides vulgatus): purA (A6L1X1)
- Photobacterium profundum (strain SS9): purA (Q6LM35)
- Photorhabdus laumondii subsp. laumondii (strain DSM 15139 / CIP 105565 / TT01) (Photorhabdus luminescens subsp. laumondii): purA1 (Q7N8D4), purA2 (Q7MAX9)
- Physcomitrium patens (Spreading-leaved earth moss) (Physcomitrella patens): PURA1 (A9SCV9), PURA2 (A9TIK2)
- Phytophthora infestans (strain T30-4) (Potato late blight agent): PITG_16736 (D0NVH9)
- Picosynechococcus sp. (strain ATCC 27264 / PCC 7002 / PR-6) (Agmenellum quadruplicatum): purA (B1XIL5)
- Picrophilus torridus (strain ATCC 700027 / DSM 9790 / JCM 10055 / NBRC 100828 / KAW 2/3): purA (Q6L2M3)
- Plasmodium berghei (strain Anka): ADSS (Q4YU52)
- Plasmodium chabaudi chabaudi: PC000072.01.0 (Q4X2S8)
- Plasmodium falciparum: Adss (Q9U8D3)
- Plasmodium falciparum (isolate 3D7): Adss (Q8IDF6)
- Plasmodium knowlesi (strain H): PKH_111670 (B3L781)
- Plasmodium vivax (strain Salvador I): PVX_114710 (A5K2F3)
- Plasmodium yoelii yoelii: PY03301 (Q7RJF9)
- Podospora anserina (strain S / ATCC MYA-4624 / DSM 980 / FGSC 10383) (Pleurage anserina): Pa_7_6930 (B2AWF0)
- Polaromonas naphthalenivorans (strain CJ2): purA (A1VNG5)
- Polaromonas sp. (strain JS666 / ATCC BAA-500): purA (Q12AC9)
- Polynucleobacter asymbioticus (strain DSM 18221 / CIP 109841 / QLW-P1DMWA-1) (Polynucleobacter necessarius subsp. asymbioticus): purA (A4SYD1)
- Polynucleobacter necessarius subsp. necessarius (strain STIR1): purA (B1XU85)
- Populus trichocarpa (Western balsam poplar) (Populus balsamifera subsp. trichocarpa): PURA (B9IJ21)
- Porphyromonas gingivalis (strain ATCC BAA-308 / W83): purA (Q7MWW8)
- Prochlorococcus marinus (strain AS9601): purA (A2BPY8)
- Prochlorococcus marinus (strain MIT 9211): purA (A9BEC8)
- Prochlorococcus marinus (strain MIT 9215): purA (A8G3M2)
- Prochlorococcus marinus (strain MIT 9301): purA (A3PBN1)
- Prochlorococcus marinus (strain MIT 9303): purA (A2C7N3)
- Prochlorococcus marinus (strain MIT 9312): purA (Q31C27)
- Prochlorococcus marinus (strain MIT 9313): purA (Q7V6A8)
- Prochlorococcus marinus (strain MIT 9515): purA (A2BVG8)
- Prochlorococcus marinus (strain NATL1A): purA (A2C0W6)
- Prochlorococcus marinus (strain NATL2A): purA (Q46GR9)
- Prochlorococcus marinus (strain SARG / CCMP1375 / SS120): purA (Q7VD77)
- Prochlorococcus marinus subsp. pastoris (strain CCMP1986 / NIES-2087 / MED4): purA (Q7V2H1)
- Proteus mirabilis (strain HI4320): purA (B4F271)
- Pseudarthrobacter chlorophenolicus (strain ATCC 700700 / DSM 12829 / CIP 107037 / JCM 12360 / KCTC 9906 / NCIMB 13794 / A6) (Arthrobacter chlorophenolicus): purA (B8HBV4)
- Pseudoalteromonas atlantica (strain T6c / ATCC BAA-1087): purA (Q15ZE1)
- Pseudoalteromonas translucida (strain TAC 125): purA1 (Q3IEZ3), purA2 (Q3IIQ6)
- Pseudomonas aeruginosa (strain ATCC 15692 / DSM 22644 / CIP 104116 / JCM 14847 / LMG 12228 / 1C / PRS 101 / PAO1): purA (Q9HUM6)
- Pseudomonas aeruginosa (strain LESB58): purA (B7V201)
- Pseudomonas aeruginosa (strain UCBPP-PA14): purA (Q02F80)
- Pseudomonas entomophila (strain DSM 28517 / CCUG 61470 / CECT 7985 / L48): purA (Q1I454)
- Pseudomonas fluorescens (strain ATCC BAA-477 / NRRL B-23932 / Pf-5): purA (Q4KJ68)
- Pseudomonas fluorescens (strain Pf0-1): purA (Q3KIY4)
- Pseudomonas fluorescens (strain SBW25): purA (C3KDW8)
- Pseudomonas paraeruginosa (strain DSM 24068 / PA7) (Pseudomonas aeruginosa (strain PA7)): purA (A6VD51)
- Pseudomonas putida (strain ATCC 47054 / DSM 6125 / CFBP 8728 / NCIMB 11950 / KT2440): purA (Q88DD8)
- Pseudomonas putida (strain ATCC 700007 / DSM 6899 / JCM 31910 / BCRC 17059 / LMG 24140 / F1): purA (A5W9S5)
- Pseudomonas putida (strain GB-1): purA (B0KKZ0)
- Pseudomonas putida (strain W619): purA (B1JAI0)
- Pseudomonas savastanoi pv. phaseolicola (strain 1448A / Race 6) (Pseudomonas syringae pv. phaseolicola (strain 1448A / Race 6)): purA (Q48NZ7)
- Pseudomonas syringae pv. syringae (strain B728a): purA (Q4ZYX5)
- Pseudomonas syringae pv. tomato (strain ATCC BAA-871 / DC3000): purA (Q87VJ9)
- Pseudothermotoga lettingae (strain ATCC BAA-301 / DSM 14385 / NBRC 107922 / TMO) (Thermotoga lettingae): purA (A8F801)
- Psychrobacter arcticus (strain DSM 17307 / VKM B-2377 / 273-4): purA (Q4FTX2)
- Psychrobacter cryohalolentis (strain ATCC BAA-1226 / DSM 17306 / VKM B-2378 / K5): purA (Q1QD25)
- Psychrobacter sp. (strain PRwf-1): purA (A5WGF9)
- Psychromonas ingrahamii (strain DSM 17664 / CCUG 51855 / 37): purA (A1SZK6)
- Pyrenophora tritici-repentis (strain Pt-1C-BFP) (Wheat tan spot fungus) (Drechslera tritici-repentis): PTRG_03373 (B2VXY5)
- Pyricularia oryzae (strain 70-15 / ATCC MYA-4617 / FGSC 8958) (Rice blast fungus) (Magnaporthe oryzae): MGG_17000 (A4QXV8)
- Pyrococcus abyssi (strain GE5 / Orsay): purA (Q9UYB3)
- Pyrococcus furiosus (strain ATCC 43587 / DSM 3638 / JCM 8422 / Vc1): purA (Q8U3Z2)
- Pyrococcus horikoshii (strain ATCC 700860 / DSM 12428 / JCM 9974 / NBRC 100139 / OT-3): purA (O58187)
- Pyrococcus sp. (strain ST700): purA (Q59726)
- Ralstonia nicotianae (strain ATCC BAA-1114 / GMI1000) (Ralstonia solanacearum): purA (Q8Y019)
- Ralstonia pickettii (strain 12J): purA (B2U9W0)
- Renibacterium salmoninarum (strain ATCC 33209 / DSM 20767 / JCM 11484 / NBRC 15589 / NCIMB 2235): purA (A9WV79)
- Rhizobium etli (strain ATCC 51251 / DSM 11541 / JCM 21823 / NBRC 15573 / CFN 42): purA (Q2K4X9)
- Rhizobium etli (strain CIAT 652): purA (B3PY13)
- Rhizobium johnstonii (strain DSM 114642 / LMG 32736 / 3841) (Rhizobium leguminosarum bv. viciae): purA (Q1MCS2)
- Rhizobium leguminosarum bv. trifolii (strain WSM2304): purA (B5ZMS8)
- Rhizobium meliloti (strain 1021) (Ensifer meliloti) (Sinorhizobium meliloti): purA (Q92MA5)
- Rhizobium rhizogenes (strain K84 / ATCC BAA-868) (Agrobacterium radiobacter): purA (B9J8Q9)
- Rhizorhabdus wittichii (strain DSM 6014 / CCUG 31198 / JCM 15750 / NBRC 105917 / EY 4224 / RW1) (Sphingomonas wittichii): purA (A5VFF3)
- Rhodococcus erythropolis (strain PR4 / NBRC 100887): purA (C0ZTG3)
- Rhodococcus jostii (strain RHA1): purA (Q0S555)
- Rhodococcus opacus (strain B4): purA (C1AWU5)
- Rhodopirellula baltica (strain DSM 10527 / NCIMB 13988 / SH1): purA (Q7UHW3)
- Rhodopseudomonas palustris (strain ATCC BAA-98 / CGA009): purA (Q6N1V9)
- Rhodopseudomonas palustris (strain BisA53): purA (Q07J18)
- Rhodopseudomonas palustris (strain BisB18): purA (Q20Z24)
- Rhodopseudomonas palustris (strain BisB5): purA (Q131X4)
- Rhodopseudomonas palustris (strain HaA2): purA (Q2J0H0)
- Rhodopseudomonas palustris (strain TIE-1): purA (B3Q6W6)
- Rhodospirillum centenum (strain ATCC 51521 / SW): purA (B6ITA0)
- Rhodospirillum rubrum (strain ATCC 11170 / ATH 1.1.1 / DSM 467 / LMG 4362 / NCIMB 8255 / S1): purA (Q2RVD8)
- Ricinus communis (Castor bean): PURA1 (B9TAD0), PURA2 (B9SL58)
- Rippkaea orientalis (strain PCC 8801 / RF-1) (Cyanothece sp. (strain PCC 8801)): purA (B7JXN4)
- Roseobacter denitrificans (strain ATCC 33942 / OCh 114) (Erythrobacter sp. (strain OCh 114)) (Roseobacter denitrificans): purA (Q168S1)
- Ruegeria pomeroyi (strain ATCC 700808 / DSM 15171 / DSS-3) (Silicibacter pomeroyi): purA (Q5LTU4)
- Ruegeria sp. (strain TM1040) (Silicibacter sp.): purA (Q1GF65)
- Ruminiclostridium cellulolyticum (strain ATCC 35319 / DSM 5812 / JCM 6584 / H10) (Clostridium cellulolyticum): purA (B8I5L3)
- Ruthia magnifica subsp. Calyptogena magnifica: purA (A1AWH8)
- Saccharomyces cerevisiae (strain ATCC 204508 / S288c) (Baker's yeast): ADE12 (P80210)
- Saccharomyces cerevisiae (strain AWRI1631) (Baker's yeast): ADE12 (B5VQJ1)
- Saccharomyces cerevisiae (strain JAY291) (Baker's yeast): ADE12 (C7GPD7)
- Saccharomyces cerevisiae (strain Lalvin EC1118 / Prise de mousse) (Baker's yeast): ADE12 (C8ZG13)
- Saccharomyces cerevisiae (strain RM11-1a) (Baker's yeast): ADE12 (B3LP64)
- Saccharomyces cerevisiae (strain YJM789) (Baker's yeast): ADE12 (A6ZRM0)
- Saccharophagus degradans (strain 2-40 / ATCC 43961 / DSM 17024): purA (Q21HA8)
- Saccharopolyspora erythraea (strain ATCC 11635 / DSM 40517 / JCM 4748 / NBRC 13426 / NCIMB 8594 / NRRL 2338): purA (A4FQK6)
- Salinibacter ruber (strain DSM 13855 / M31): purA (Q2S1J1)
- Salmo salar (Atlantic salmon): adss1a (B5X2Z0), adss1b (B5DGM3), adss1c (B5DGM4)
- Salmonella agona (strain SL483): purA (B5F392)
- Salmonella arizonae (strain ATCC BAA-731 / CDC346-86 / RSK2980): purA (A9MFN5)
- Salmonella choleraesuis (strain SC-B67): purA (Q57GL4)
- Salmonella dublin (strain CT_02021853): purA (B5FRN3)
- Salmonella enteritidis PT4 (strain P125109): purA (B5R0P3)
- Salmonella gallinarum (strain 287/91 / NCTC 13346): purA (B5R9C3)
- Salmonella heidelberg (strain SL476): purA (B4TFB1)
- Salmonella newport (strain SL254): purA (B4T2S2)
- Salmonella paratyphi A (strain AKU_12601): purA (B5BKI5)
- Salmonella paratyphi A (strain ATCC 9150 / SARB42): purA (Q5PL58)
- Salmonella paratyphi B (strain ATCC BAA-1250 / SPB7): purA (A9N4Z1)
- Salmonella paratyphi C (strain RKS4594): purA (C0Q6D4)
- Salmonella schwarzengrund (strain CVM19633): purA (B4TSF7)
- Salmonella typhi: purA (P65883)
- Salmonella typhimurium (strain LT2 / SGSC1412 / ATCC 700720): purA (P65882)
- Scheffersomyces stipitis (strain ATCC 58785 / CBS 6054 / NBRC 10063 / NRRL Y-11545) (Yeast) (Pichia stipitis): PICST_85387 (A3LYS9)
- Schistosoma japonicum (Blood fluke): Q5D8V5
- Schistosoma mansoni (Blood fluke): Smp_055990 (C4QCD2)
- Schizosaccharomyces japonicus (strain yFS275 / FY16936) (Fission yeast): SJAG_00044 (B6JUV1)
- Schizosaccharomyces pombe (strain 972 / ATCC 24843) (Fission yeast): ade2 (Q02787)
- Serratia proteamaculans (strain 568): purA (A8G8V4)
- Shewanella amazonensis (strain ATCC BAA-1098 / SB2B): purA (A1SA65)
- Shewanella denitrificans (strain OS217 / ATCC BAA-1090 / DSM 15013): purA (Q12RX5)
- Shewanella frigidimarina (strain NCIMB 400): purA (Q07XS1)
- Shewanella halifaxensis (strain HAW-EB4): purA (B0TUV4)
- Shewanella loihica (strain ATCC BAA-1088 / PV-4): purA (A3QI59)
- Shewanella oneidensis (strain ATCC 700550 / JCM 31522 / CIP 106686 / LMG 19005 / NCIMB 14063 / MR-1): purA (Q8EAG5)
- Shewanella pealeana (strain ATCC 700345 / ANG-SQ1): purA (A8H8L8)
- Shewanella piezotolerans (strain WP3 / JCM 13877): purA (B8CIP5)
- Shewanella woodyi (strain ATCC 51908 / MS32): purA (B1KIH9)
- Shigella boydii serotype 18 (strain CDC 3083-94 / BS512): purA (B2TY52)
- Shigella boydii serotype 4 (strain Sb227): purA (Q31TA7)
- Shigella dysenteriae serotype 1 (strain Sd197): purA (Q328F6)
- Shigella flexneri: purA (Q83P33)
- Shigella flexneri serotype 5b (strain 8401): purA (Q0SXA5)
- Shigella sonnei (strain Ss046): purA (Q3YUG6)
- Shouchella clausii (strain KSM-K16) (Alkalihalobacillus clausii): purA (Q5WAI0)
- Sinorhizobium fredii (strain NBRC 101917 / NGR234): purA (C3MI14)
- Sinorhizobium medicae (strain WSM419) (Ensifer medicae): purA (A6UCR6)
- Sodalis glossinidius (strain morsitans): purA (Q2NW58)
- Solanum bulbocastanum (Ornamental nightshade): PURA (A9XLG1)
- Solibacter usitatus (strain Ellin6076): purA (Q026Q7)
- Sorangium cellulosum (strain So ce56) (Polyangium cellulosum (strain So ce56)): purA (A9G5S0)
- Sordaria macrospora (strain ATCC MYA-333 / DSM 997 / K(L3346) / K-hell): SMAC_09309 (D1ZRH0)
- Sorghum bicolor (Sorghum) (Sorghum vulgare): PURA1 (C5WVW2), PURA2 (C5WNV2)
- Sphingopyxis alaskensis (strain DSM 13593 / LMG 18877 / RB2256) (Sphingomonas alaskensis): purA (Q1GVU1)
- Spiroplasma citri: purA (P52150)
- Staphylococcus aureus (strain COL): purA (Q5HJX8)
- Staphylococcus aureus (strain MRSA252): purA (Q6GKS8)
- Staphylococcus aureus (strain MSSA476): purA (Q6GD73)
- Staphylococcus aureus (strain MW2): purA (Q8NYX6)
- Staphylococcus aureus (strain Mu50 / ATCC 700699): purA (P65884)
- Staphylococcus aureus (strain N315): purA (P99099)
- Staphylococcus epidermidis (strain ATCC 12228 / FDA PCI 1200): purA (Q8CQK1)
- Staphylococcus epidermidis (strain ATCC 35984 / DSM 28319 / BCRC 17069 / CCUG 31568 / BM 3577 / RP62A): purA (Q5HK16)
- Staphylococcus haemolyticus (strain JCSC1435): purA (Q4LAK0)
- Staphylococcus saprophyticus subsp. saprophyticus (strain ATCC 15305 / DSM 20229 / NCIMB 8711 / NCTC 7292 / S-41): purA (Q4A164)
- Stenotrophomonas maltophilia (strain R551-3): purA (B4SS80)
- Streptococcus agalactiae serotype III (strain NEM316): purA (P65885)
- Streptococcus agalactiae serotype Ia (strain ATCC 27591 / A909 / CDC SS700): purA (Q3JZ68)
- Streptococcus agalactiae serotype V (strain ATCC BAA-611 / 2603 V/R): purA (P65886)
- Streptococcus equi subsp. equi (strain 4047): purA (C0MAE4)
- Streptococcus equi subsp. zooepidemicus (strain H70): purA (C0MFY0)
- Streptococcus gordonii (strain Challis / ATCC 35105 / BCRC 15272 / CH1 / DL1 / V288): purA (A8AZM9)
- Streptococcus mutans serotype c (strain ATCC 700610 / UA159): purA (Q8DW14)
- Streptococcus pneumoniae (strain ATCC 700669 / Spain 23F-1): purA (B8ZJJ5)
- Streptococcus pneumoniae (strain ATCC BAA-255 / R6): purA (P65888)
- Streptococcus pneumoniae serotype 2 (strain D39 / NCTC 7466): purA (Q04N48)
- Streptococcus pneumoniae serotype 4 (strain ATCC BAA-334 / TIGR4): purA (P65887)
- Streptococcus pyogenes serotype M1: purA (Q9A1P8)
- Streptococcus pyogenes serotype M12 (strain MGAS9429): purA (Q1JNS3)
- Streptococcus pyogenes serotype M18 (strain MGAS8232): purA (Q8P2U1)
- Streptococcus pyogenes serotype M2 (strain MGAS10270): purA (Q1JIX0)
- Streptococcus pyogenes serotype M28 (strain MGAS6180): purA (Q48VK8)
- Streptococcus pyogenes serotype M3 (strain ATCC BAA-595 / MGAS315): purA (P0DD54)
- Streptococcus pyogenes serotype M3 (strain SSI-1): purA (P0DD55)
- Streptococcus pyogenes serotype M4 (strain MGAS10750): purA (Q1J8S0)
- Streptococcus pyogenes serotype M49 (strain NZ131): purA (B5XJH8)
- Streptococcus pyogenes serotype M5 (strain Manfredo): purA (A2RCA2)
- Streptococcus pyogenes serotype M6 (strain ATCC BAA-946 / MGAS10394): purA (Q5XE45)
- Streptococcus sanguinis (strain SK36): purA (A3CQU5)
- Streptococcus suis (strain 98HAH33): purA (A4W440)
- Streptococcus thermophilus (strain ATCC BAA-250 / LMG 18311): purA (Q5M2A7)
- Streptococcus thermophilus (strain ATCC BAA-491 / LMD-9): purA (Q03IE5)
- Streptococcus thermophilus (strain CNRZ 1066): purA (Q5LXQ5)
- Streptococcus uberis (strain ATCC BAA-854 / 0140J): purA (B9DT31)
- Streptomyces avermitilis (strain ATCC 31267 / DSM 46492 / JCM 5070 / NBRC 14893 / NCIMB 12804 / NRRL 8165 / MA-4680): purA (Q82ER6)
- Streptomyces coelicolor (strain ATCC BAA-471 / A3(2) / M145): purA (Q9X8P6)
- Streptomyces griseus subsp. griseus (strain JCM 4626 / CBS 651.72 / NBRC 13350 / KCC S-0626 / ISP 5235): purA (B1VMC3)
- Stutzerimonas stutzeri (Pseudomonas stutzeri): purA (O30549)
- Sulfurimonas denitrificans (strain ATCC 33889 / DSM 1251) (Thiomicrospira denitrificans (strain ATCC 33889 / DSM 1251)): purA (Q30UH5)
- Sulfurovum sp. (strain NBC37-1): purA (A6Q6M5)
- Sus scrofa (Pig): ADSS1 (A4Z6H0), ADSS2 (A4Z6H1)
- Symbiobacterium thermophilum (strain DSM 24528 / JCM 14929 / IAM 14863 / T): purA (Q67J55)
- Synechococcus elongatus (strain ATCC 33912 / PCC 7942 / FACHB-805) (Anacystis nidulans R2): purA (Q31KI0)
- Synechococcus sp. (strain ATCC 27144 / PCC 6301 / SAUG 1402/1) (Anacystis nidulans): purA (Q5N1D4)
- Synechococcus sp. (strain CC9311): purA (Q0I8J6)
- Synechococcus sp. (strain CC9605): purA (Q3ALR7)
- Synechococcus sp. (strain CC9902): purA (Q3AWR7)
- Synechococcus sp. (strain JA-2-3B'a(2-13)) (Cyanobacteria bacterium Yellowstone B-Prime): purA (Q2JQ36)
- Synechococcus sp. (strain JA-3-3Ab) (Cyanobacteria bacterium Yellowstone A-Prime): purA (Q2JQX5)
- Synechococcus sp. (strain RCC307): purA (A5GSC3)
- Synechococcus sp. (strain WH7803): purA (A5GJD1)
- Synechocystis sp. (strain ATCC 27184 / PCC 6803 / Kazusa): purA (P73290)
- Syntrophobacter fumaroxidans (strain DSM 10017 / MPOB): purA (A0LHR1)
- Syntrophomonas wolfei subsp. wolfei (strain DSM 2245B / Goettingen): purA (Q0ATY3)
- Syntrophotalea carbinolica (strain DSM 2380 / NBRC 103641 / GraBd1) (Pelobacter carbinolicus): purA (Q3A828)
- Syntrophus aciditrophicus (strain SB): purA (Q2LSI8)
- Talaromyces marneffei (strain ATCC 18224 / CBS 334.59 / QM 7333) (Penicillium marneffei): PMAA_074670 (B6QB86)
- Talaromyces stipitatus (strain ATCC 10500 / CBS 375.48 / QM 6759 / NRRL 1006) (Penicillium stipitatum): TSTA_095260 (B8M3A8)
- Teredinibacter turnerae (strain ATCC 39867 / T7901): purA (C5BRH0)
- Theileria annulata: TA17235 (Q4UAQ0)
- Theileria parva (East coast fever infection agent): TP04_0033 (Q4N3F4)
- Thermoanaerobacter pseudethanolicus (strain ATCC 33223 / 39E) (Clostridium thermohydrosulfuricum): purA (B0K8D7)
- Thermoanaerobacter sp. (strain X514): purA (B0K5I0)
- Thermobifida fusca (strain YX): purA (Q47KH7)
- Thermococcus gammatolerans (strain DSM 15229 / JCM 11827 / EJ3): purA (C5A5E2)
- Thermococcus kodakarensis (strain ATCC BAA-918 / JCM 12380 / KOD1) (Pyrococcus kodakaraensis (strain KOD1)): purA (Q5JIE6)
- Thermococcus onnurineus (strain NA1): purA (B6YWD6)
- Thermococcus sibiricus (strain DSM 12597 / MM 739): purA (C6A270)
- Thermodesulfovibrio yellowstonii (strain ATCC 51303 / DSM 11347 / YP87): purA (B5YKK9)
- Thermomicrobium roseum (strain ATCC 27502 / DSM 5159 / P-2): purA (B9KYV8)
- Thermoplasma acidophilum (strain ATCC 25905 / DSM 1728 / JCM 9062 / NBRC 15155 / AMRC-C165): purA (Q9HIH2)
- Thermoplasma volcanium (strain ATCC 51530 / DSM 4299 / JCM 9571 / NBRC 15438 / GSS1): purA (Q97C15)
- Thermosipho africanus (strain TCF52B): purA (B7IG20)
- Thermosipho melanesiensis (strain DSM 12029 / CIP 104789 / BI429): purA (A6LJT4)
- Thermosynechococcus vestitus (strain NIES-2133 / IAM M-273 / BP-1): purA (Q8DLG2)
- Thermotoga maritima (strain ATCC 43589 / DSM 3109 / JCM 10099 / NBRC 100826 / MSB8): purA (Q9X0I1)
- Thermus thermophilus (strain ATCC 27634 / DSM 579 / HB8): purA (Q5SLS1)
- Thermus thermophilus (strain ATCC BAA-163 / DSM 7039 / HB27): purA (Q72GT4)
- Thioalkalivibrio sulfidiphilus (strain HL-EbGR7): purA (B8GND3)
- Thiobacillus denitrificans (strain ATCC 25259 / T1): purA (Q3SL57)
- Tolumonas auensis (strain DSM 9187 / NBRC 110442 / TA 4): purA (C4L9M5)
- Trichlorobacter lovleyi (strain ATCC BAA-1151 / DSM 17278 / SZ) (Geobacter lovleyi): purA (B3EAS4)
- Trichodesmium erythraeum (strain IMS101): purA (Q10ZD0)
- Trichoplax adhaerens (Trichoplax reptans): TRIADDRAFT_26635 (B3S0D3)
- Trichormus variabilis (strain ATCC 29413 / PCC 7937) (Anabaena variabilis): purA (Q3MBG1)
- Triticum aestivum (Wheat): O24396
- Tropheryma whipplei (strain TW08/27) (Whipple's bacillus): purA (Q83H67)
- Tropheryma whipplei (strain Twist) (Whipple's bacillus): purA (Q83FF0)
- Trypanosoma brucei brucei (strain 927/4 GUTat10.1): Tb11.02.1120 (Q386E7)
- Trypanosoma brucei gambiense (strain MHOM/CI/86/DAL972): TbgDal_XI4160 (D0A6J7)
- Trypanosoma cruzi (strain CL Brener): Tc00.1047053509683.80 (Q4DLT6), Tc00.1047053508731.60 (Q4CWX1)
- Uncinocarpus reesii (strain UAMH 1704) (Gymnoascus siglerae): UREG_07165 (C4JYB4)
- Vanderwaltozyma polyspora (strain ATCC 22028 / DSM 70294 / BCRC 21397 / CBS 2163 / NBRC 10782 / NRRL Y-8283 / UCD 57-17) (Kluyveromyces polysporus): Kpol_1054p43 (A7TID0)
- Variovorax paradoxus (strain S110): purA (C5CXH7)
- Verminephrobacter eiseniae (strain EF01-2): purA (A1WMN5)
- Vesicomyosocius okutanii subsp. Calyptogena okutanii (strain HA): purA (A5CWQ5)
- Vibrio cholerae serotype O1 (strain ATCC 39315 / El Tor Inaba N16961): purA (Q9KNX8)
- Vibrio cholerae serotype O1 (strain ATCC 39541 / Classical Ogawa 395 / O395): purA (A5F534)
- Vibrio cholerae serotype O1 (strain M66-2): purA (C3LRR4)
- Vibrio parahaemolyticus serotype O3:K6 (strain RIMD 2210633): purA (P40607)
- Vibrio vulnificus (strain CMCP6): purA (Q8DCU4)
- Vibrio vulnificus (strain YJ016): purA (Q7MH07)
- Wigglesworthia glossinidia brevipalpis: purA (Q8D322)
- Wolbachia pipientis subsp. Culex pipiens (strain wPip): purA (B3CL83)
- Wolbachia pipientis wMel: purA (Q73I44)
- Wolbachia sp. subsp. Brugia malayi (strain TRS): purA (Q5GT12)
- Wolbachia sp. subsp. Drosophila simulans (strain wRi): purA (C0R2U5)
- Wolinella succinogenes (strain ATCC 29543 / DSM 1740 / CCUG 13145 / JCM 31913 / LMG 7466 / NCTC 11488 / FDC 602W) (Vibrio succinogenes): purA (Q7M7V8)
- Xanthomonas campestris pv. campestris (strain 8004): purA (Q4URT6)
- Xanthomonas campestris pv. campestris (strain ATCC 33913 / DSM 3586 / NCPPB 528 / LMG 568 / P 25): purA (Q8PBR6)
- Xanthomonas campestris pv. campestris (strain B100): purA (B0RYD5)
- Xanthomonas citri pv. citri (strain 306): purA (Q8PNB5)
- Xanthomonas euvesicatoria pv. vesicatoria (strain 85-10) (Xanthomonas campestris pv. vesicatoria): purA (Q3BWF4)
- Xanthomonas oryzae pv. oryzae (strain KACC10331 / KXO85): purA (Q5H4F2)
- Xanthomonas oryzae pv. oryzae (strain MAFF 311018): purA (Q2P782)
- Xanthomonas oryzae pv. oryzae (strain PXO99A): purA (B2SNJ3)
- Xenopus laevis (African clawed frog): adss1-a (Q561L1), adss1-b (Q68F20), adss2 (Q7ZY87)
- Xenopus tropicalis (Western clawed frog) (Silurana tropicalis): adss2-a (Q6P875), adss2-b (Q28GB0), adss1 (Q6DIW6)
- Xylella fastidiosa (strain 9a5c): purA (Q9PG47)
- Xylella fastidiosa (strain M12): purA (B0U498)
- Xylella fastidiosa (strain M23): purA (B2I7V8)
- Xylella fastidiosa (strain Temecula1 / ATCC 700964): purA (Q87B33)
- Yarrowia lipolytica (strain CLIB 122 / E 150) (Yeast) (Candida lipolytica): YALI0E28963g (Q6C482)
- Yersinia enterocolitica serotype O:8 / biotype 1B (strain NCTC 13174 / 8081): purA (A1JIS0)
- Yersinia pestis: purA (Q8ZIV7)
- Yersinia pestis (strain Pestoides F): purA (A4TRN4)
- Yersinia pestis bv. Antiqua (strain Angola): purA (A9QYM6)
- Yersinia pestis bv. Antiqua (strain Antiqua): purA (Q1C105)
- Yersinia pestis bv. Antiqua (strain Nepal516): purA (Q1CEG0)
- Yersinia pseudotuberculosis serotype I (strain IP32953): purA (Q66FB0)
- Yersinia pseudotuberculosis serotype IB (strain PB1/+): purA (B2K2K4)
- Yersinia pseudotuberculosis serotype O:1b (strain IP 31758): purA (A7FMX4)
- Yersinia pseudotuberculosis serotype O:3 (strain YPIII): purA (B1JMN3)
- Zea mays (Maize): PURA (O24578)
- Zygosaccharomyces rouxii (Yeast) (Saccharomyces rouxii): ZYRO0F15202g (C5DYR7)
- Zymomonas mobilis subsp. mobilis (strain ATCC 31821 / ZM4 / CP4): purA (Q5NLU9)

This is EC 6.3.4.4, adenylosuccinate synthase.
Other names: adenylosuccinate synthetase; IMP--aspartate ligase; succinoadenylic kinosynthetase
Class: Ligases (EC 6.-.-.-) > Forming carbon-nitrogen bonds (EC 6.3.-.-) > Other carbon--nitrogen ligases (EC 6.3.4.-) (part 2 of 2)
